# AKT1-HSP90AA1 complex

Organism: Homo sapiens

## Reactions it takes part in
AKT1_phosphate-phosphate complex <=> AKT1-HSP90AA1 complex

## Subunits
RAC-alpha serine/threonine-protein kinase (AKT1, UniProt P31749), EC 2.7.11.1. AKT1 is one of 3 closely related serine/threonine-protein kinases (AKT1, AKT2 and AKT3) called the AKT kinase, and which regulate many processes including metabolism, proliferation, cell survival, growth and angiogenesis. This is mediated through serine and/or threonine phosphorylation of a range of downstream substrates. Over 100 substrate candidates have been reported so far, but for most of them, no isoform specificity has been reported. AKT is responsible of the regulation of glucose uptake by mediating insulin-induced translocation of the SLC2A4/GLUT4 glucose transporter to the cell surface. Phosphorylation of PTPN1 at 'Ser-50' negatively modulates its phosphatase activity preventing dephosphorylation of the insulin receptor and the attenuation of insulin signaling. Phosphorylation of TBC1D4 triggers the binding of this effector to inhibitory 14-3-3 proteins, which is required for insulin-stimulated glucose transport. AKT regulates also the storage of glucose in the form of glycogen by phosphorylating GSK3A at 'Ser-21' and GSK3B at 'Ser-9', resulting in inhibition of its kinase activity. Phosphorylation of GSK3 isoforms by AKT is also thought to be one mechanism by which cell proliferation is driven. AKT regulates also cell survival via the phosphorylation of MAP3K5 (apoptosis signal-related kinase). Phosphorylation of 'Ser-83' decreases MAP3K5 kinase activity stimulated by oxidative stress and thereby prevents apoptosis. AKT mediates insulin-stimulated protein synthesis by phosphorylating TSC2 at 'Ser-939' and 'Thr-1462', thereby activating mTORC1 signaling and leading to both phosphorylation of 4E-BP1 and in activation of RPS6KB1. AKT is involved in the phosphorylation of members of the FOXO factors (Forkhead family of transcription factors), leading to binding of 14-3-3 proteins and cytoplasmic localization. In particular, FOXO1 is phosphorylated at 'Thr-24', 'Ser-256' and 'Ser-319'. FOXO3 and FOXO4 are phosphorylated on equivalent sites. AKT has an important role in the regulation of NF-kappa-B-dependent gene transcription and positively regulates the activity of CREB1 (cyclic AMP (cAMP)-response element binding protein). The phosphorylation of CREB1 induces the binding of accessory proteins that are necessary for the transcription of pro-survival genes such as BCL2 and MCL1. AKT phosphorylates 'Ser-454' on ATP citrate lyase (ACLY), thereby potentially regulating ACLY activity and fatty acid synthesis. Activates the 3B isoform of cyclic nucleotide phosphodiesterase (PDE3B) via phosphorylation of 'Ser-273', resulting in reduced cyclic AMP levels and inhibition of lipolysis. Phosphorylates PIKFYVE on 'Ser-318', which results in increased PI(3)P-5 activity. The Rho GTPase-activating protein DLC1 is another substrate and its phosphorylation is implicated in the regulation cell proliferation and cell growth. AKT plays a role as key modulator of the AKT-mTOR signaling pathway controlling the tempo of the process of newborn neurons integration during adult neurogenesis, including correct neuron positioning, dendritic development and synapse formation. Signals downstream of phosphatidylinositol 3-kinase (PI(3)K) to mediate the effects of various growth factors such as platelet-derived growth factor (PDGF), epidermal growth factor (EGF), insulin and insulin-like growth factor I (IGF-I). AKT mediates the antiapoptotic effects of IGF-I. Essential for the SPATA13-mediated regulation of cell migration and adhesion assembly and disassembly. May be involved in the regulation of the placental development. Phosphorylates STK4/MST1 at 'Thr-120' and 'Thr-387' leading to inhibition of its: kinase activity, nuclear translocation, autophosphorylation and ability to phosphorylate FOXO3. Phosphorylates STK3/MST2 at 'Thr-117' and 'Thr-384' leading to inhibition of its: cleavage, kinase activity, autophosphorylation at Thr-180, binding to RASSF1 and nuclear translocation. Phosphorylates SRPK2 and enhances its kinase activity towards SRSF2 and ACIN1 and promotes its nuclear translocation. Phosphorylates RAF1 at 'Ser-259' and negatively regulates its activity. Phosphorylation of BAD stimulates its pro-apoptotic activity. Phosphorylates KAT6A at 'Thr-369' and this phosphorylation inhibits the interaction of KAT6A with PML and negatively regulates its acetylation activity towards p53/TP53.
Heat shock protein HSP 90-alpha (HSP90AA1, UniProt P07900). Molecular chaperone that promotes the maturation, structural maintenance and proper regulation of specific target proteins involved for instance in cell cycle control and signal transduction. Undergoes a functional cycle that is linked to its ATPase activity which is essential for its chaperone activity. This cycle probably induces conformational changes in the client proteins, thereby causing their activation. Interacts dynamically with various co-chaperones that modulate its substrate recognition, ATPase cycle and chaperone function (PubMed:11274138, PubMed:15577939, PubMed:15937123, PubMed:27353360, PubMed:29127155). Engages with a range of client protein classes via its interaction with various co-chaperone proteins or complexes, that act as adapters, simultaneously able to interact with the specific client and the central chaperone itself (PubMed:29127155). Recruitment of ATP and co-chaperone followed by client protein forms a functional chaperone. After the completion of the chaperoning process, properly folded client protein and co-chaperone leave HSP90 in an ADP-bound partially open conformation and finally, ADP is released from HSP90 which acquires an open conformation for the next cycle (PubMed:27295069, PubMed:26991466). Apart from its chaperone activity, it also plays a role in the regulation of the transcription machinery. HSP90 and its co-chaperones modulate transcription at least at three different levels (PubMed:25973397). In the first place, they alter the steady-state levels of certain transcription factors in response to various physiological cues(PubMed:25973397). Second, they modulate the activity of certain epigenetic modifiers, such as histone deacetylases or DNA methyl transferases, and thereby respond to the change in the environment (PubMed:25973397). Third, they participate in the eviction of histones from the promoter region of certain genes and thereby turn on gene expression (PubMed:25973397). Binds bacterial lipopolysaccharide (LPS) and mediates LPS-induced inflammatory response, including TNF secretion by monocytes (PubMed:11276205). Antagonizes STUB1-mediated inhibition of TGF-beta signaling via inhibition of STUB1-mediated SMAD3 ubiquitination and degradation (PubMed:24613385).